Organism: Homo sapiens
Source: CollecTRI2
Regulator class: DNA-binding transcription factor
Content: signed links from curated resources and from text mining of abstracts (ExTRI2); counts in brackets are statements of an increase or a decrease

Activated targets (6):
- PDGFRB (platelet derived growth factor receptor beta): ExTRI2; PMID 17604725
- ASCL1 (achaete-scute family bHLH transcription factor 1): ExTRI2; PMID 34927789
- MOGAT2 (monoacylglycerol O-acyltransferase 2): ExTRI2; PMID 9858536
- NEUROG1 (neurogenin 1): ExTRI2, GEREDB (2 up, 0 down); PMID 15110721
- GBX2 (gastrulation brain homeobox 2): ExTRI2; PMID 32905879
- NCAM1 (neural cell adhesion molecule 1): ExTRI2; PMID 20049565

Repressed targets (9):
- CTNNB1 (catenin beta 1): ExTRI2 (1 up, 3 down); PMID 25427424, 27206213, 32918341
- KRT13 (keratin 13): ExTRI2; PMID 32382038
- SOX2 (SRY-box transcription factor 2): ExTRI2 (0 up, 2 down); PMID 26040764, 9609835
- KRT19 (keratin 19): ExTRI2; PMID 32382038
- CCND1 (cyclin D1): ExTRI2; PMID 27206213
- MYC (MYC proto-oncogene, bHLH transcription factor): ExTRI2 (0 up, 3 down); PMID 37369660, 27206213
- HES1 (hes family bHLH transcription factor 1): ExTRI2, NTNU Curated (0 up, 4 down); PMID 15110721, 37190139, 19723505
- PAX6 (paired box 6): ExTRI2, GEREDB; PMID 18832594, 17306631
- KRT5 (keratin 5): ExTRI2; PMID 32382038

Regulator: SOX1 (SRY-box transcription factor 1)
